MNXR162215: Phospholipase D (18:2(9Z,12Z)/22:6(4Z,7Z,10Z,13Z,16Z,19Z)) (phosphatidylethanolamine)

Reaction: 1-9,12-octadecadienoyl-2-4,7,10,13,16,19-docosahexaenoyl-sn-glycerol-3-phosphate (MNXM1093570) + ethanolamine (MNXM218) = Phosphatidylethanolamine(18:2(9Z,12Z)/22:6(4Z,7Z,10Z,13Z,16Z,19Z)) (MNXM1093897) + H2O (WATER)
Not balanced or not checked.

The same reaction in each source database:
- BiGG PLDPE_LNA_DHA_c (Phospholipase D (18:2(9Z,12Z)/22:6(4Z,7Z,10Z,13Z,16Z,19Z)) (phosphatidylethanolamine)): Ethanolamine + H+ + 1-9,12-octadecadienoyl-2-4,7,10,13,16,19-docosahexaenoyl-sn-glycerol-3-phosphate = H2O H2O + Phosphatidylethanolamine(18:2(9Z,12Z)/22:6(4Z,7Z,10Z,13Z,16Z,19Z))
